Compound: 9-Fluoro-11beta,17,21-trihydroxy-2alpha-methylpregn-4-ene-3,20-dione 21-acetate
KEGG compound C15269
Also called: 9-Fluoro-2alpha-methylcortisol 21-acetate

## Properties
Formula: C24H33FO6
Exact mass: 436.2261
Mol weight: 436.51

## Cross-references
PubChem: 17396266
ChEBI: 79771
J-GLOBAL: J2.792.293G
